Pathway: isopentenyl diphosphate biosynthesis via DXP pathway
Organism: Desulfotalea psychrophila (strain LSv54 / DSM 12343)

Class: Isoprenoid biosynthesis

Sub-pathway: isopentenyl diphosphate from 1-deoxy-D-xylulose 5-phosphate
Step 1 of 6: 1-deoxy-D-xylulose 5-phosphate reductoisomerase, gene dxr (DP1160), UniProt Q6AP35, EC 1.1.1.267
  1-deoxy-D-xylulose 5-phosphate + NADPH + H(+) => 2-C-methyl-D-erythritol 4-phosphate + NADP(+) [RHEA:13717]
  Cofactors: Mg(2+), Mn(2+)
  Function: Catalyzes the NADPH-dependent rearrangement and reduction of 1-deoxy-D-xylulose-5-phosphate (DXP) to 2-C-methyl-D-erythritol 4-phosphate (MEP).
  Evidence for the pathway: by sequence model
Step 2 of 6: Bifunctional enzyme IspD/IspF, gene ispDF (DP0257), UniProt Q6ARN9, EC 2.7.7.60, 4.6.1.12
  2-C-methyl-D-erythritol 4-phosphate + CTP + H(+) = 4-CDP-2-C-methyl-D-erythritol + diphosphate [RHEA:13429]
  4-CDP-2-C-methyl-D-erythritol 2-phosphate = 2-C-methyl-D-erythritol 2,4-cyclic diphosphate + CMP [RHEA:23864]
  Cofactors: a divalent metal cation
  Function: Bifunctional enzyme that catalyzes the formation of 4-diphosphocytidyl-2-C-methyl-D-erythritol from CTP and 2-C-methyl-D-erythritol 4-phosphate (MEP) (IspD), and catalyzes the conversion of 4-diphosphocytidyl-2-C-methyl-D-erythritol 2-phosphate (CDP-ME2P) to 2-C-methyl-D-erythritol 2,4-cyclodiphosphate (ME-CPP) with a corresponding release of cytidine 5-monophosphate (CMP) (IspF).
  Evidence for the pathway: by sequence model
Step 3 of 6: 4-diphosphocytidyl-2-C-methyl-D-erythritol kinase, gene ispE (DP2735), UniProt Q6AJL6, EC 2.7.1.148
  4-CDP-2-C-methyl-D-erythritol + ATP = 4-CDP-2-C-methyl-D-erythritol 2-phosphate + ADP + H(+) [RHEA:18437]
  Function: Catalyzes the phosphorylation of the position 2 hydroxy group of 4-diphosphocytidyl-2C-methyl-D-erythritol.
  Evidence for the pathway: by sequence model
Step 4 of 6: Bifunctional enzyme IspD/IspF, gene ispDF (DP0257), UniProt Q6ARN9, EC 2.7.7.60, 4.6.1.12
  2-C-methyl-D-erythritol 4-phosphate + CTP + H(+) = 4-CDP-2-C-methyl-D-erythritol + diphosphate [RHEA:13429]
  4-CDP-2-C-methyl-D-erythritol 2-phosphate = 2-C-methyl-D-erythritol 2,4-cyclic diphosphate + CMP [RHEA:23864]
  Cofactors: a divalent metal cation
  Evidence for the pathway: by sequence model
Step 5 of 6: 4-hydroxy-3-methylbut-2-en-1-yl diphosphate synthase (flavodoxin), gene ispG (DP1163), UniProt Q6AP32, EC 1.17.7.3
  (2E)-4-hydroxy-3-methylbut-2-enyl diphosphate + oxidized [flavodoxin] + H2O + 2 H(+) = 2-C-methyl-D-erythritol 2,4-cyclic diphosphate + reduced [flavodoxin] [RHEA:43604]
  Cofactors: [4Fe-4S] cluster
  Function: Converts 2C-methyl-D-erythritol 2,4-cyclodiphosphate (ME-2,4cPP) into 1-hydroxy-2-methyl-2-(E)-butenyl 4-diphosphate.
  Evidence for the pathway: by sequence model
Step 6 of 6: 4-hydroxy-3-methylbut-2-enyl diphosphate reductase, gene ispH (DP2166), UniProt Q6AL80, EC 1.17.7.4
  isopentenyl diphosphate + 2 oxidized [2Fe-2S]-[ferredoxin] + H2O = (2E)-4-hydroxy-3-methylbut-2-enyl diphosphate + 2 reduced [2Fe-2S]-[ferredoxin] + 2 H(+) [RHEA:24488]
  dimethylallyl diphosphate + 2 oxidized [2Fe-2S]-[ferredoxin] + H2O = (2E)-4-hydroxy-3-methylbut-2-enyl diphosphate + 2 reduced [2Fe-2S]-[ferredoxin] + 2 H(+) [RHEA:24825]
  Cofactors: [4Fe-4S] cluster
  Evidence for the pathway: by sequence model
